Reaction: pelargonidin 3-O-beta-D-glucoside + (E)-caffeoyl-CoA + H(+) = Pelargonidin 3-O-(6-caffeoyl-beta-D-glucoside) + CoA
Mass and charge balanced.
Compounds:
- pelargonidin 3-O-beta-D-glucoside (MNXM1368463; chebi:144778), C21H20O10, charge 0, SMILES [O-]C1=C2C=C(O[C@@H]3O[C@H](CO)[C@@H](O)[C@H](O)[C@H]3O)C(C3=CC=C(O)C=C3)=[O+]C2=CC(O)=C1
- (E)-caffeoyl-CoA (MNXM1369521; chebi:87136), C30H38N7O19P3S, charge -4, SMILES CC(C)(COP(=O)([O-])OP(=O)([O-])OC[C@H]1O[C@@H](N2C=NC3=C2N=CN=C3N)[C@H](O)[C@@H]1OP(=O)([O-])[O-])[C@@H](O)C(=O)NCCC(=O)NCCSC(=O)/C=C/C1=CC=C(O)C(O)=C1
- H(+) (MNXM1; mnx:PROTON), H, charge 1, SMILES [H+]
- Pelargonidin 3-O-(6-caffeoyl-beta-D-glucoside) (MNXM1368950; chebi:80433), C30H27O13, charge 1, SMILES O=C(/C=C/C1=CC=C(O)C(O)=C1)OC[C@H]1O[C@@H](OC2=CC3=C(O)C=C(O)C=C3[O+]=C2C2=CC=C(O)C=C2)[C@H](O)[C@@H](O)[C@@H]1O
- CoA (MNXM727276; chebi:57287), C21H32N7O16P3S, charge -4, SMILES CC(C)(COP(=O)([O-])OP(=O)([O-])OC[C@H]1O[C@@H](N2C=NC3=C2N=CN=C3N)[C@H](O)[C@@H]1OP(=O)([O-])[O-])[C@@H](O)C(=O)NCCC(=O)NCCS

The same reaction in each source database:
- KEGG: Pelargonidin 3-O-glucoside + Caffeoyl-CoA <=> Pelargonidin 3-O-(6-caffeoyl-beta-D-glucoside) + CoA
- MetaCyc: pelargonidin-3-O-beta-D-glucoside + (E)-caffeoyl-CoA => pelargonidin 3-O-beta-D-caffeoylglucoside + coenzyme A + H+

Names: caffeoyl-CoA:pelargonidin-3-O-glucoside 6''-O-acyltransferase; anthocyanidin 3-O-glucoside 6''-O-acyltransferase
EC numbers: 2.3.1; 2.3.1.215 (anthocyanidin 3-O-glucoside 6''-O-acyltransferase)
Source identifiers: KEGG R07873, MetaCyc RXN-7997
MetaNetX MNXR196035
